A compound

[Properties]
- Formula: C6H10O5
- Exact mass: 162.0528
- Mol weight: 162.14

[Reactions]
- this compound <=> (S)-Lactaldehyde + Pyruvate (R02261, EC 4.1.2.53)
- L-Rhamnonate <=> this compound + H2O (R03774, EC 4.2.1.90)
- this compound + NAD+ <=> 2,4-Diketo-3-deoxy-L-fuconate + NADH + H+ (R11339, EC 1.1.1.401)

[Pathways]
- Fructose and mannose metabolism (map00051)
- Metabolic pathways (map01100)
- Microbial metabolism in diverse environments (map01120)

Name of this compound: 2-Dehydro-3-deoxy-L-rhamnonate
KEGG compound C03979

[Cross-references]
- PubChem: 6696
- NIKKAJI: J2.745.065B
